Pathway figure: Cast of characters
Paper: Fighting fibrosis. Melanie Senior. Nat Biotechnol. 2022 Aug 1 ;40(8):1169-1173. PMC9342591, F1
Text mining of the figure suggests these Homo sapiens genes: TGFB1, GLI1, WNT7B, WNT10A, CTNNB1, IL18, IL6

Caption: Pathways targeted by pulmonary fibrosis drugs and drug candidates are primarily inhibitors of relevant targeting signaling pathways (the autotaxin and TGFβ pathways), as well as the pathway that reprograms epithelial cells. Figure modified with permission from Y. Fang, J. Tian, Y. Fan & P. Cao, Mol. Biol. Rep. 47, 9811–9820 (2020), Springer Nature.
